hexan-2-one + hydrogen cyanide = (2S)-2-hydroxy-2-methylhexanenitrile
Rhea reaction RHEA:77479

Left side:
- hexan-2-one [2-Oxohexane]: CHEBI:89206; formula C6H12O, charge 0; SMILES CCCCC(C)=O
- hydrogen cyanide: CHEBI:18407; formula CHN, charge 0; SMILES C#N
Right side:
- (2S)-2-hydroxy-2-methylhexanenitrile: CHEBI:197345; formula C7H13NO, charge 0; SMILES CCCC[C@](C)(O)C#N
Reaction SMILES (left to right): CCCCC(C)=O.C#N>>CCCC[C@](C)(O)C#N
Status: approved, chemically balanced.
Gene Ontology function: GO:0052891 aliphatic (S)-hydroxynitrile lyase activity
Comment: Published in: Förster S., Roos J., Effenberger F., Wajant H. and Sprauer A. The first recombinant hydroxynitrile lyase and its application in the synthesis of (S)-cyanohydrins. Angew. Chem. Int. Ed. Engl. 35:437-439 (1996) DOI=10.1002/anie.199604371
Specific form of: a disubstituted aliphatic (S)-hydroxynitrile = a ketone + hydrogen cyanide (RHEA:56592)

Enzymes curated in Swiss-Prot (1 proteins, 1 organisms):
- Manihot esculenta (Cassava) (Jatropha manihot): HNL, (S)-hydroxynitrile lyase (P52705; experimental)
